Pathway: glycogen degradation
Organism: Shigella boydii serotype 4 (strain Sb227)

Class: Glycan degradation

Member: Glycogen debranching enzyme, gene glgX (SBO_3429), UniProt Q31VJ2, EC 3.2.1.196
  Hydrolysis of (1->6)-alpha-D-glucosidic linkages to branches with degrees of polymerization of three or four glucose residues in limit dextrin.
  Evidence for the pathway: by sequence model
